Pathway figure: Representative scheme of the 15 genes shared by the selected pathways using pathway enrichment analysis
Paper: Review of Patient Gene Profiles Obtained through a Non-Negative Matrix Factorization-Based Framework to Determine the Role Inflammation Plays in Neuroblastoma Pathogenesis. Angelina Boccarelli, et al. Int J Mol Sci. 2024 Apr;25(8). PMC11050151, F2
Text mining of the figure suggests these Homo sapiens genes: PTPRC, ITPR3, PIK3CG, PIK3R2, RAC2, NFATC2, FOS, PTGS2

Caption: Representative scheme of the 15 genes shared by the selected pathways using pathway enrichment analysis. Our model shows the mechanisms that converge to activate NFATC2 and other targets such as PIK3CG that are shared by the action of different stimuli. Some factors in the tumor microenvironment (COL6A2, COL6A3, COL12A1, COL14A1, chemokines, cytokines, etc.) can promote crosstalk between NFATC2 and PIK3CG and can promote crosstalk between receptor types (ITGB7, ITGAL, PTPRC, chemokine R) that induce the activation of signals (ITPR3, PIK3CG, PIK3R2, VAV1, RAC2) that have downstream pro-inflammatory and non-pro-inflammatory effects: production of PTGS2, cytokines, and chemokines and activation of T and B cells
